Organism: Rattus norvegicus
Source: CORUM 5.0

Subunits:
1. Cd2ap
2. Nphs1
3. Septin7

Complex: Cd2ap-Nphs1-Sept7 complex